EC 1.13.11.34: arachidonate 5-lipoxygenase (BRENDA) (part 3 of 9)

Zheng, M.; Zheng, M.; Ye, D.; Deng, Y.; Qiu, S.; Luo, X.; Chen, K.; Liu, H.; Jiang, H. Indole derivatives as potent inhibitors of 5-lipoxygenase: design, synthesis, biological evaluation, and molecular modeling (2007), Bioorg. Med. Chem. Lett., 17, 2414-2420.
Organisms: Rattus norvegicus
Protein: Alox5 (P12527)
Natural substrates and products: (6E,8Z,11Z,14Z)-(5S)-5-hydroperoxyeicosa-6,8,11,14-tetraenoate -> leukotriene A4 + H2O (product: is unstable and metabolized to leukotriene B4); arachidonic acid + O2 -> (6E,8Z,11Z,14Z)-(5S)-5-hydroperoxyeicosa-6,8,11,14-tetraenoate; 5-LOX is the key enzyme in the biosynthesis of leukotrienes through catalyzing the initial two steps in conversion of arachidonic acid to leukotrienes
Substrates and products: (6E,8Z,11Z,14Z)-(5S)-5-hydroperoxyeicosa-6,8,11,14-tetraenoate -> leukotriene A4 + H2O
Inhibitors (-): 1-(3,4-dichlorobenzyl)-3-(2-morpholin-4-yl-2-oxoethyl)-1H-indole (82% inhibition at 0.005 mM); 1-(3,4-dichlorobenzyl)-3-(3-morpholin-4-yl-3-oxopropyl)-1H-indole (38.5% inhibition at 0.005 mM); 1-(4-chlorophenoxy)-3-(2-morpholin-4-yl-2-oxoethyl)-1H-indole (22% inhibition at 0.005 mM); 1-(4-chlorophenoxy)-3-(3-morpholin-4-yl-3-oxopropyl)-1H-indole (26% inhibition at 0.005 mM); 1-(4-chlorophenoxy)-5-methoxy-2-methyl-3-(4-morpholin-4-yl-4-oxobutyl)-1H-indole (70% inhibition at 0.005 mM); 1-(4-methylbenzyl)-3-(2-morpholin-4-yl-2-oxoethyl)-1H-indole (35% inhibition at 0.005 mM); 1-(4-methylbenzyl)-3-(3-morpholin-4-yl-3-oxopropyl)-1H-indole (55% inhibition at 0.005 mM); 1-benzyl-3-(2-morpholin-4-yl-2-oxoethyl)-1H-indole (41% inhibition at 0.005 mM); 1-benzyl-3-(3-morpholin-4-yl-3-oxopropyl)-1H-indole (64% inhibition at 0.005 mM); 1-benzyl-3-(4-morpholin-4-ylbutyl)-1H-indole (42% inhibition at 0.005 mM); 1-benzyl-3-(4-oxo-4-piperazin-1-ylbutyl)-1H-indole (95% inhibition at 0.005 mM); 1-benzyl-3-[2-[3-fluoro-5-(4-methoxytetrahydro-2H-pyran-4-yl)phenoxy]ethyl]-1H-indole (32% inhibition at 0.005 mM); 1-benzyl-3-[3-[3-fluoro-5-(4-methoxytetrahydro-2H-pyran-4-yl)phenoxy]propyl]-5-methoxy-2-methyl-1H-indole (46.5% inhibition at 0.005 mM); 1-benzyl-5-chloro-2-methyl-3-(4-morpholin-4-yl-4-oxobutyl)-1H-indole (80% inhibition at 0.005 mM); 1-benzyl-5-methoxy-2-methyl-3-(4-morpholin-4-yl-4-oxobutyl)-1H-indole (54% inhibition at 0.005 mM); 1-benzyl-5-methoxy-2-methyl-3-(4-oxo-4-piperazin-1-ylbutyl)-1H-indole (65% inhibition at 0.005 mM); 3-(2-morpholin-4-yl-2-oxoethyl)-1-phenoxy-1H-indole (21% inhibition at 0.005 mM); 3-(2-morpholin-4-yl-2-oxoethyl)-1H-indole (16% inhibition at 0.005 mM); 3-(3-morpholin-4-yl-3-oxopropyl)-1-phenoxy-1H-indole (23% inhibition at 0.005 mM); 3-(3-morpholin-4-yl-3-oxopropyl)-1H-indole (33% inhibition at 0.005 mM); 3-(4-morpholin-4-yl-4-oxobutyl)-1H-indole (62% inhibition at 0.005 mM); 3-[2-[3-fluoro-5-(4-methoxytetrahydro-2H-pyran-4-yl)phenoxy]ethyl]-1H-indole (64% inhibition at 0.005 mM); 4-((3,4-dichlorobenzyl)-1H-indol-3-yl)-1-morpholinobutan-1-one (27% inhibition at 0.005 mM); 4-((4-chlorobenzoyl)-1H-indol-3-yl)-1-morpholinobutan-1-one (32% inhibition at 0.005 mM); 4-(1-(4-methylbenzyl)-1H-indol-3-yl)-1-morpholinobutan-1-one (34% inhibition at 0.005 mM); 4-(1-benzoyl-1H-indol-3-yl)-1-morpholinobutan-1-one (58% inhibition at 0.005 mM); 4-(1-benzyl-1H-indol-3-yl)-1-morpholinobutan-1-one (26% inhibition at 0.005 mM); 5-chloro-1-(4-chlorophenoxy)-2-methyl-3-(4-morpholin-4-yl-4-oxobutyl)-1H-indole (38% inhibition at 0.005 mM); 5-chloro-2-methyl-3-(4-morpholin-4-yl-4-oxobutyl)-1H-indole (71% inhibition at 0.005 mM); 5-methoxy-2-methyl-1-(4-methylbenzyl)-3-(4-morpholin-4-yl-4-oxobutyl)-1H-indole (26% inhibition at 0.005 mM); 5-methoxy-2-methyl-3-(4-morpholin-4-yl-4-oxobutyl)-1H-indole (73% inhibition at 0.005 mM); inhibitor design, synthesis, biological evaluation, and molecular modeling, overview; tert-butyl 4-[4-(1-benzyl-1H-indol-3-yl)butanoyl]piperazine-1-carboxylate (38% inhibition at 0.005 mM); tert-butyl 4-[4-(1-benzyl-5-methoxy-2-methyl-1H-indol-3-yl)butanoyl]piperazine-1-carboxylate (51.5% inhibition at 0.005 mM); tert-butyl 4-[4-(1H-indol-3-yl)butanoyl]piperazine-1-carboxylate (84% inhibition at 0.005 mM); tert-butyl 4-[4-(5-methoxy-2-methyl-1H-indol-3-yl)butanoyl]piperazine-1-carboxylate (71% inhibition at 0.005 mM); ZD-2138; zileuton (87% inhibition at 0.005 mM)
IC50: 0.00074 mM for tert-butyl 4-[4-(1H-indol-3-yl)butanoyl]piperazine-1-carboxylate; 0.00083 mM for zileuton; 0.00085 mM for 1-benzyl-3-(4-oxo-4-piperazin-1-ylbutyl)-1H-indole; 0.00087 mM for 1-(3,4-dichlorobenzyl)-3-(2-morpholin-4-yl-2-oxoethyl)-1H-indole; 0.00095 mM for 1-benzyl-5-chloro-2-methyl-3-(4-morpholin-4-yl-4-oxobutyl)-1H-indole; 0.00133 mM for 5-chloro-2-methyl-3-(4-morpholin-4-yl-4-oxobutyl)-1H-indole; 0.00206 mM for 3-(4-morpholin-4-yl-4-oxobutyl)-1H-indole; 0.00225 mM for 1-(4-chlorophenoxy)-5-methoxy-2-methyl-3-(4-morpholin-4-yl-4-oxobutyl)-1H-indole; 0.00238 mM for 3-[2-[3-fluoro-5-(4-methoxytetrahydro-2H-pyran-4-yl)phenoxy]ethyl]-1H-indole; 0.00316 mM for 5-methoxy-2-methyl-3-(4-morpholin-4-yl-4-oxobutyl)-1H-indole; 0.00317 mM for 1-benzyl-3-(3-morpholin-4-yl-3-oxopropyl)-1H-indole; 0.074 mM for 4-(1-benzyl-1H-indol-3-yl)-1-morpholinobutan-1-one
Source tissue: leukocyte (peritoneal)
Names used: 5-lipoxygenase; 5-LOX

Belfiore, M.C.; Natoni, A.; Barzellotti, R.; Merendino, N.; Pessina, G.; Ghibelli, L.; Gualandi, G. Involvement of 5-lipoxygenase in survival of Epstein-Barr virus (EBV)-converted B lymphoma cells (2007), Cancer Lett., 254, 236-243.
Organisms: Homo sapiens
Natural substrates and products: (6E,8Z,11Z,14Z)-(5S)-5-hydroperoxyeicosa-6,8,11,14-tetraenoate -> leukotriene A4 + H2O (product: is unstable and metabolized to leukotriene B4); arachidonic acid + O2 -> (6E,8Z,11Z,14Z)-(5S)-5-hydroperoxyeicosa-6,8,11,14-tetraenoate; the enzyme is involved in survival of Epstein-Barr virus-converted B lymphoma cells via function of 5-hydroperoxyeicosatetraenoic acid, overview
Substrates and products: (6E,8Z,11Z,14Z)-(5S)-5-hydroperoxyeicosa-6,8,11,14-tetraenoate -> leukotriene A4 + H2O
Activators (+): the enzym eis upregulated in Epstein-Barr virus infected cells
Inhibitors (-): AA861 (specific inhibition); MK886 (a specific FLAP inhibitor); nordihydroguaiaretic acid (NDGA)
Source tissue: BL-41 cell; Burkitt lymphoma cell (Epstein-Barr virus-converted B lymphoma cells)
Names used: 5-lipoxygenase; 5-LOX

Gonzalez-Periz, A.; Claria, J. New approaches to the modulation of the cyclooxygenase-2 and 5-lipoxygenase pathways (2007), Curr. Top. Med. Chem., 7, 297-309.
Organisms: Homo sapiens
Natural substrates and products: (6E,8Z,11Z,14Z)-(5S)-5-hydroperoxyeicosa-6,8,11,14-tetraenoate -> leukotriene A4 + H2O (product: is unstable and metabolized to leukotriene B4 via stereospecific hydration by LTA4 hydrolase, LTA4 induces VEGF transcription in malignant mesothelial cells, the enzyme is upregulated in cancer cells and is pro-angiogenic); arachidonic acid + O2 -> (6E,8Z,11Z,14Z)-(5S)-5-hydroperoxyeicosa-6,8,11,14-tetraenoate; key enzyme in biosynthesis of leukotrienes, overview. Upon cell activation, cytosolic and nuclear enzyme translocates the nuclear envelope, where it interacts with phospholipase A2, making free arachidonate available for 5-LO, and with 5-LO activating protein, i.e. FLAP. 5-LO regulates cancer cell survival and interferes with the mechanismtumor suppression, and increases cancer cell chemoresistance, overview
Substrates and products: (6E,8Z,11Z,14Z)-(5S)-5-hydroperoxyeicosa-6,8,11,14-tetraenoate -> leukotriene A4 + H2O (stereospecific removal of the pro-R hydrogen at C10 resulting in epoxide formation); arachidonic acid + O2 -> (6E,8Z,11Z,14Z)-(5S)-5-hydroperoxyeicosa-6,8,11,14-tetraenoate (stereospecific abstraction of the pro-S hydrogen at C7, followed by insertion of molecular O2 at C5)
Inhibitors (-): ER-34122; licofelone (formerly termed ML-3000); RWJ-63556; S-2474; tepoxalin
Localisation: cytosol; upon cell activation, cytosolic and nuclear enzyme translocates the nuclear envelope, where it interacts with phospholipase A2, making free arachidonate available for 5-LO, and with 5-LO activating protein, i.e. FLAP; nucleus
Source tissue: carcinoma cell (of diverse tissues, e.g. colon, lung breast, prostate, pancreas, bone, brain, and mesothelial cancer cells); colonic cancer cell (high enzyme expression level); colorectal adenocarcinoma cell (high enzyme expression level); glioma cell (high enzyme expression level); lung cancer cell (high enzyme expression level); pancreatic cancer cell (high enzyme expression level); prostate cancer cell (high enzyme expression level); T-lymphocyte
Subunits: x * 72000-80000
Cloning: DNA and amino acid sequence analysis
Application: drug development (the enzyme is a target in drug design for cancer therapy, inhibitors inclinical trials, overview)
Names used: 5-lipoxygenase; 5-LO; arachidonate 5-LO

Gubitosi-Klug, R.A.; Talahalli, R.; Du, Y.; Nadler, J.L.; Kern, T.S. 5-Lipoxygenase, but not 12/15-lipoxygenase, contributes to degeneration of retinal capillaries in a mouse model of diabetic retinopathy (2008), Diabetes, 57, 1387-1393.
Organisms: Mus musculus, Mus musculus C57BL/6
Protein: C57BL/6 mice [Mus musculus, Mus musculus C57BL/6]
Natural substrates and products: (6E,8Z,11Z,14Z)-(5S)-5-hydroperoxyeicosa-6,8,11,14-tetraenoate -> leukotriene A4 + H2O (product: is unstable and metabolized to leukotriene B4 by leukotriene A4 hydrolase, which binds to its specific receptor) [Mus musculus, Mus musculus C57BL/6]; arachidonic acid + O2 -> (6E,8Z,11Z,14Z)-(5S)-5-hydroperoxyeicosa-6,8,11,14-tetraenoate [Mus musculus, Mus musculus C57BL/6]
Substrates and products: (6E,8Z,11Z,14Z)-(5S)-5-hydroperoxyeicosa-6,8,11,14-tetraenoate -> leukotriene A4 + H2O [Mus musculus, Mus musculus C57BL/6]
Source tissue: pericyte [Mus musculus]; retina (retinal blood vessels of wild-type and mutant mice, diabetic mice show increased expression of leukotriene B4 receptors) [Mus musculus]
Variants: 5-LO-deficient mice show an inhibition of diabetes-induced acellular capillary formation in retina, and show reduced leukostasis and superoxide generation, diabetic enzyme-deficient mice show suppression of NF-kappaB expression, overview [Mus musculus]
Names used: 5-lipoxygenase [Mus musculus]

Scholz, M.; Ulbrich, H.K.; Dannhardt, G. Investigations concerning the COX/5-LOX inhibiting and hydroxyl radical scavenging potencies of novel 4,5-diaryl isoselenazoles (2008), Eur. J. Med. Chem., 43, 1152-1159.
Organisms: Bos taurus
Natural substrates and products: (6E,8Z,11Z,14Z)-(5S)-5-hydroperoxyeicosa-6,8,11,14-tetraenoate -> leukotriene A4 + H2O (product: is unstable and metabolized to leukotriene B4); arachidonic acid + O2 -> (6E,8Z,11Z,14Z)-(5S)-5-hydroperoxyeicosa-6,8,11,14-tetraenoate
Substrates and products: (6E,8Z,11Z,14Z)-(5S)-5-hydroperoxyeicosa-6,8,11,14-tetraenoate -> leukotriene A4 + H2O
Inhibitors (-): 4,5-bis(4-chlorophenyl)-1,2-selenazole (44% inhibition at 0.01 mM); 4,5-bis(4-methoxyphenyl)-1,2-selenazole (58% inhibition at 0.01 mM); 4-(4-chlorophenyl)-5-(4-methoxyphenyl)-1,2-selenazole (53% inhibition at 0.01 mM); 4-(4-chlorophenyl)-5-p-tolyl-1,2-selenazole (45% inhibition at 0.01 mM); 4-(4-fluorophenyl)-5-(4-(methylsulfonyl)phenyl)-1,2-selenazole (60% inhibition at 0.01 mM); 5-(4-chlorophenyl)-4-(4-methoxyphenyl)-1,2-selenazole (42% inhibition at 0.01 mM); 5-(4-chlorophenyl)-4-p-tolyl-1,2-selenazole (67% inhibition at 0.01 mM); 5-(4-methoxyphenyl)-4-p-tolyl-1,2-selenazole (64% inhibition at 0.01 mM); celecoxib; ebselen (54% inhibition at 0.01 mM); docking and molecular modeling studies, overview; nordihydroguaiaretic acid; thioctic acid
IC50: 0.001 mM for nordihydroguaiaretic acid; 0.008 mM for 4-(4-fluorophenyl)-5-(4-(methylsulfonyl)phenyl)-1,2-selenazole
Source tissue: leukocyte (polymorphonuclear)
Names used: 5-LOX

Adamek, A.; Jung, S.; Dienesch, C.; Laser, M.; Ertl, G.; Bauersachs, J.; Frantz, S. Role of 5-lipoxygenase in myocardial ischemia-reperfusion injury in mice (2007), Eur. J. Pharmacol., 571, 51-54.
Organisms: Mus musculus
Protein: Alox5 (P48999)
Natural substrates and products: (6E,8Z,11Z,14Z)-(5S)-5-hydroperoxyeicosa-6,8,11,14-tetraenoate -> leukotriene A4 + H2O (product: is unstable and metabolized to leukotriene B4); arachidonic acid + O2 -> (6E,8Z,11Z,14Z)-(5S)-5-hydroperoxyeicosa-6,8,11,14-tetraenoate; inhibition of 5-lipoxygenase does not affect cardiac ischemia-reperfusion injury but the post-ischemic inflammatory response, overview
Substrates and products: (6E,8Z,11Z,14Z)-(5S)-5-hydroperoxyeicosa-6,8,11,14-tetraenoate -> leukotriene A4 + H2O
Source tissue: heart
Variants: construction of enzyme-deficient knockout mice, 5-LOX deficient and wild-type mice show no significant difference in infarct size after 30 min of coronary artery ligation and 24 h of reperfusion, but neutrophil infiltration as well as tumor necrosis factor expression are increased in 5-lipoxygenase-deficient mice, overview
Names used: 5-lipoxygenase

Herb, F.; Thye, T.; Niemann, S.; Browne, E.N.; Chinbuah, M.A.; Gyapong, J.; Osei, I.; Owusu-Dabo, E.; Werz, O.; Ruesch-Gerdes, S.; Horstmann, R.D.; Meyer, C.G. ALOX5 variants associated with susceptibility to human pulmonary tuberculosis (2008), Hum. Mol. Genet., 17, 1052-1060.
Organisms: Homo sapiens
Natural substrates and products: (6E,8Z,11Z,14Z)-(5S)-5-hydroperoxyeicosa-6,8,11,14-tetraenoate -> leukotriene A4 + H2O (product: is unstable and metabolized to leukotriene B4); arachidonic acid + O2 -> (6E,8Z,11Z,14Z)-(5S)-5-hydroperoxyeicosa-6,8,11,14-tetraenoate; ALOX5-derived lipid mediators leukotrienes and lipoxins have regulatory functions in inflammation by modulating activities of immune cells and cytokine production, host control of Mycobacterium tuberculosis is regulated by 5-lipoxygenase
Substrates and products: (6E,8Z,11Z,14Z)-(5S)-5-hydroperoxyeicosa-6,8,11,14-tetraenoate -> leukotriene A4 + H2O
Variants: E254K (naturally occuring non-synonymous exonic variant g.760G/A is associated with tuberculosis, genotyping of 1916 sputum-positive patients with pulmonary tuberculosis from Ghana and in 2269 exposed, apparently healthy control individuals, polymorphisms of a variable number of tandem repeats of the ALOX5 promoter and of the exonic non-synonymous variant g.760G>A are analyzed by fragment length determination and fluorescence resonance energy transfer, respectively, and DNA sequencing. The association of the exonic variant is stronger in infections caused by the mycobacterial lineage Mycobacterium africanum West-African 2, overview, distribution of haplotypes, overview)
Cloning: genotyping of 1916 sputum-positive patients with pulmonary tuberculosis from Ghana and in 2269 exposed, apparently healthy control individuals, polymorphisms of a variable number of tandem repeats of the ALOX5 promoter and of the exonic non-synonymous variant g.760G>A are analyzed by fragment length determination and fluorescence resonance energy transfer, respectively, and DNA sequencing. ALOX5 gene expression depends on the copy number of the Sp1-binding sequences in the promoter, whereby the 5 allele, compared with the 3, 4 and 6 alleles, is associated with the highest degree of expression
Names used: 5-lipoxygenase; 5-LO; ALOX5

Cook-Moreau, J.M.; El-Makhour Hojeij, Y.; Barriere, G.; Rabinovitch-Chable, H.C.; Faucher, K.S.; Sturtz, F.G.; Rigaud, M.A. Expression of 5-lipoxygenase (5-LOX) in T lymphocytes (2007), Immunology, 122, 157-166.
Organisms: Homo sapiens
Natural substrates and products: the enzyme is the key enzyme in biosynthesis of biologically active leukotrienes
Localisation: cytoplasm (mainly); nucleus
Source tissue: JURKAT cell; MOLT-4 cell; T-lymphocyte (peripheral cells, including CD4, CD8, CD45RO, CD45RA, T helper type 2, T-cell receptor-alphabeta and -gammadelta expressing cells)
Names used: 5-lipoxygenase; 5-LOX

Huang, L.S.; Kim, M.R.; Sok, D.E. Regulation of lipoxygenase activity by polyunsaturated lysophosphatidylcholines or their oxygenation derivatives (2008), J. Agric. Food Chem., 56, 7808-7814.
Organisms: Solanum tuberosum
Natural substrates and products: (6E,8Z,11Z,14Z)-(5S)-5-hydroperoxyeicosa-6,8,11,14-tetraenoate -> leukotriene A4 + H2O; arachidonic acid + O2 -> (6E,8Z,11Z,14Z)-(5S)-5-hydroperoxyeicosa-6,8,11,14-tetraenoate
Activators (+): (13S)-hydroperoxy-9,11-octadecadienoic acid; (13S)-hydroperoxy-9,11-octadecadienoyl lysophosphatidylcholine (50% activation concentration AC50 is 0.0015 mM)
Inhibitors (-): (15S)-hydroperoxy-5,8,11,13-eicosatetraenoyl lysophosphatidylcholine; (17S)-hydroperoxy-4,7,10,13,15,19-docosahexaenoyl lysophosphatidylcholine; arachidonoyl lysophosphatidylcholine; no inhibition by 1-linoleoyl lysophosphatidylcholine and (13S)-hydroperoxy-9,11-octadecadienoyl lysophosphatidylcholine
Ki: inhibition kinetics, overview; 0.00038 mM for arachidonoyl lysophosphatidylcholine (pH 6.3, 25°C); 0.0019 mM for (17S)-hydroperoxy-4,7,10,13,15,19-docosahexaenoyl lysophosphatidylcholine (pH 6.3, 25°C)
IC50: 0.0166 mM for arachidonoyl lysophosphatidylcholine (pH 6.3, 25°C); 0.0241 mM for (17S)-hydroperoxy-4,7,10,13,15,19-docosahexaenoyl lysophosphatidylcholine (pH 6.3, 25°C)
Source tissue: commercial preparation
pH optimum: 6.3 (assay at)
Temperature optimum: 25 °C (assay at)
Names used: 5-lipoxygenase

Ezekwudo, D.E.; Wang, R.C.; Elegbede, J.A. Methyl jasmonate induced apoptosis in human prostate carcinoma cells via 5-lipoxygenase dependent pathway (2007), J. Exp. Ther. Oncol., 6, 267-277.
Organisms: Homo sapiens
Natural substrates and products: 5-hydroperoxyeicosatetraenoic acid -> leukotriene A4 + H2O (product: is unstable and metabolized to leukotriene B4); arachidonic acid + O2 -> 5-hydroperoxyeicosatetraenoic acid; the enzyme, catalyzing the key step in leukotriene biosynthesis, interacts with methyl jasmonate, which is probably involved in the anticarcinogenic activity of methyl jasmonate inducing apoptosis, overview
Substrates and products: 5-hydroperoxyeicosatetraenoic acid -> leukotriene A4 + H2O
Inhibitors (-): MK886 (specific inhibitor of 5-hydroperoxyeicosatetraenoic acid synthesis by the enzyme)
Source tissue: DU-145 cell; PC-3 cell; prostate adenocarcinoma cell
Names used: 5-lipoxygenase; 5-LOX

Lopez-Parra, M.; Titos, E.; Horrillo, R.; Ferre, N.; Gonzalez-Periz, A.; Martinez-Clemente, M.; Planaguma, A.; Masferrer, J.L.; Arroyo, V.; Claria, J. Regulatory effects of arachidonate 5-lipoxygenase on hepatic MTP activity and VLDL-TG and ApoB secretion in obese mice (2008), J. Lipid Res., 49, 2513-2523.
Organisms: Mus musculus, Mus musculus C57/BL6J
Protein: Alox5 (P48999) (C57BL/6J mice) [Mus musculus, Mus musculus C57/BL6J]
Natural substrates and products: (6E,8Z,11Z,14Z)-(5S)-5-hydroperoxyeicosa-6,8,11,14-tetraenoate -> leukotriene A4 + H2O (product: is unstable and metabolized to leukotriene B4) [Mus musculus, Mus musculus C57/BL6J]; arachidonic acid + O2 -> (6E,8Z,11Z,14Z)-(5S)-5-hydroperoxyeicosa-6,8,11,14-tetraenoate [Mus musculus, Mus musculus C57/BL6J]; 5-LO inhibition in obese mice downregulates genes involved in hepatic fatty acid uptake, i.e. L-FABP and FAT/CD36, and normalizes PPARalpha and acyl-CoA oxidase expression, whereas the expression of lipogenic genes, i.e. FASN and SREBP-1c, remains unaltered. The 5-LO inhibition restores hepatic microsomal triglyceride transfer protein, MTP, activity in parallel with a stimulation of hepatic VLDL-TG and ApoB secretion in obese mice, overview [Mus musculus, Mus musculus C57/BL6J]
Substrates and products: (6E,8Z,11Z,14Z)-(5S)-5-hydroperoxyeicosa-6,8,11,14-tetraenoate -> leukotriene A4 + H2O [Mus musculus, Mus musculus C57/BL6J]
Source tissue: hepatocyte [Mus musculus]; liver (increased enzyme activity in obese mice compared to twild-type mice, overview) [Mus musculus]
Temperature optimum: 37 °C (assay at) [Mus musculus]
Application: drug development (the enzyme is an emerging target in obesity, insulin resistance, and artherosclerosis) [Mus musculus]
Names used: 5-LO [Mus musculus]

Franke, L.; Schwarz, O.; Mueller-Kuhrt, L.; Hoernig, C.; Fischer, L.; George, S.; Tanrikulu, Y.; Schneider, P.; Werz, O.; Steinhilber, D.; Schneider, G. Identification of natural-product-derived inhibitors of 5-lipoxygenase activity by ligand-based virtual screening (2007), J. Med. Chem., 50, 2640-2646.
Organisms: Homo sapiens
Natural substrates and products: (6E,8Z,11Z,14Z)-(5S)-5-hydroperoxyeicosa-6,8,11,14-tetraenoate -> leukotriene A4 + H2O (product: is unstable and metabolized to leukotriene B4); arachidonic acid + O2 -> (6E,8Z,11Z,14Z)-(5S)-5-hydroperoxyeicosa-6,8,11,14-tetraenoate
Substrates and products: (6E,8Z,11Z,14Z)-(5S)-5-hydroperoxyeicosa-6,8,11,14-tetraenoate -> leukotriene A4 + H2O
Inhibitors (-): 1-(2,4-difluorophenyl)-3-(3,5a,10-trimethyl-2-oxo-2,3,3a,4,5,5a,6,10,10a,10b-decahydrofuro[3',2':7,8]naphtho[2,3-d][1,3]thiazol-8-yl)urea; 1-benzyl-3-(3,5a,10-trimethyl-2-oxo-2,3,3a,4,5,5a,6,10,10a,10b-decahydrofuro[3',2':7,8]naphtho[2,3-d][1,3]thiazol-8-yl)urea; 1-[3-(methylsulfanyl)phenyl]-3-(3,5a,10-trimethyl-2-oxo-2,3,3a,4,5,5a,6,10,10a,10b-decahydrofuro[3',2':7,8]naphtho[2,3-d][1,3]thiazol-8-yl)urea; 2-(2-methoxyphenyl)-N-(3,5a,10-trimethyl-2-oxo-2,3,3a,4,5,5a,6,10,10a,10b-decahydrofuro[3',2':7,8]naphtho[2,3-d][1,3]thiazol-8-yl)acetamide; 2-(5,8-dimethyl-7-propoxy-1,2,3,4-tetrahydronaphthalen-2-yl)-N-(5-methyl-1,3-thiazol-2-yl)propanamide; 2-(5,8-dimethyl-7-propoxy-1,2,3,4-tetrahydronaphthalen-2-yl)-N-1,3-thiazol-2-ylpropanamide; 2-(5,8-dimethyl-7-propoxy-1,2,3,4-tetrahydronaphthalen-2-yl)-N-pyridin-2-ylpropanamide; 2-(5,8-dimethyl-7-propoxy-1,2,3,4-tetrahydronaphthalen-2-yl)-N-thiophen-3-ylpropanamide; 2-(7-methoxy-5,8-dimethyl-1,2,3,4-tetrahydronaphthalen-2-yl)-N-(thiophen-2-ylmethyl)propanamide; 2-(7-methoxy-5,8-dimethyl-1,2,3,4-tetrahydronaphthalen-2-yl)-N-1,3-thiazol-2-ylpropanamide; 2-(7-methoxy-5,8-dimethyl-1,2,3,4-tetrahydronaphthalen-2-yl)-N-pyridin-2-ylpropanamide; 2-[5,8-dimethyl-7-(2-morpholin-4-ylethoxy)-1,2,3,4-tetrahydronaphthalen-2-yl]-N-1,3-thiazol-2-ylpropanamide; 2-[7-[2-(dimethylamino)ethoxy]-5,8-dimethyl-1,2,3,4-tetrahydronaphthalen-2-yl]-N-1,3-thiazol-2-ylpropanamide; 2-[7-[2-(dimethylamino)ethoxy]-5,8-dimethyl-1,2,3,4-tetrahydronaphthalen-2-yl]-N-pyridin-2-ylpropanamide; 3,4,5-trimethoxy-N-(3,5a,10-trimethyl-2-oxo-2,3,3a,4,5,5a,6,10,10a,10b-decahydrofuro[3',2':7,8]naphtho[2,3-d][1,3]thiazol-8-yl)benzamide; 4-methoxy-N-(3,5a,10-trimethyl-2-oxo-2,3,3a,4,5,5a,6,10,10a,10b-decahydrofuro[3',2':7,8]naphtho[2,3-d][1,3]thiazol-8-yl)benzamide; 4-methyl-N-(3,5a,10-trimethyl-2-oxo-2,3,3a,4,5,5a,6,10,10a,10b-decahydrofuro[3',2':7,8]naphtho[2,3-d][1,3]thiazol-8-yl)-1,2,3-thiadiazole-5-carboxamide; BWA4C; virtual inhibitor screening, structure-function relationship analysis, overview; N-(3,5a,10-trimethyl-2-oxo-2,3,3a,4,5,5a,6,10,10a,10b-decahydrofuro[3',2':7,8]naphtho[2,3-d][1,3]thiazol-8-yl)-1,3-benzodioxole-5-carboxamide; N-(3,5a,10-trimethyl-2-oxo-2,3,3a,4,5,5a,6,10,10a,10b-decahydrofuro[3',2':7,8]naphtho[2,3-d][1,3]thiazol-8-yl)cyclopentanecarboxamide; N-(furan-2-ylmethyl)-2-(7-methoxy-5,8-dimethyl-1,2,3,4-tetrahydronaphthalen-2-yl)propanamide; N-cyclopentyl-2-[7-(2-methoxyethoxy)-5,8-dimethyl-1,2,3,4-tetrahydronaphthalen-2-yl]propanamide; N-tert-butyl-2-(7-methoxy-5,8-dimethyl-1,2,3,4-tetrahydronaphthalen-2-yl)propanamide; ZM230487
IC50: 0.0006 mM for 1-(2,4-difluorophenyl)-3-(3,5a,10-trimethyl-2-oxo-2,3,3a,4,5,5a,6,10,10a,10b-decahydrofuro[3',2':7,8]naphtho[2,3-d][1,3]thiazol-8-yl)urea (37°C, partially purified enzyme); 0.0008 mM for 2-(5,8-dimethyl-7-propoxy-1,2,3,4-tetrahydronaphthalen-2-yl)-N-1,3-thiazol-2-ylpropanamide (37°C, in intact polymorphonuclear leukocytes); 0.0008 mM for 2-(5,8-dimethyl-7-propoxy-1,2,3,4-tetrahydronaphthalen-2-yl)-N-(5-methyl-1,3-thiazol-2-yl)propanamide (37°C, partially purified enzyme); 0.0008 mM for 2-(7-methoxy-5,8-dimethyl-1,2,3,4-tetrahydronaphthalen-2-yl)-N-pyridin-2-ylpropanamide (37°C, partially purified enzyme); 0.0009 mM for 3,4,5-trimethoxy-N-(3,5a,10-trimethyl-2-oxo-2,3,3a,4,5,5a,6,10,10a,10b-decahydrofuro[3',2':7,8]naphtho[2,3-d][1,3]thiazol-8-yl)benzamide (37°C, in intact polymorphonuclear leukocytes); 0.0009 mM for 2-(5,8-dimethyl-7-propoxy-1,2,3,4-tetrahydronaphthalen-2-yl)-N-pyridin-2-ylpropanamide (37°C, intact polymorphonuclear leukocytes); 0.0009 mM for N-(furan-2-ylmethyl)-2-(7-methoxy-5,8-dimethyl-1,2,3,4-tetrahydronaphthalen-2-yl)propanamide (37°C, partially purified enzyme); 0.001 mM for 2-(5,8-dimethyl-7-propoxy-1,2,3,4-tetrahydronaphthalen-2-yl)-N-(5-methyl-1,3-thiazol-2-yl)propanamide (37°C, intact polymorphonuclear leukocytes); 0.001 mM for 1-[3-(methylsulfanyl)phenyl]-3-(3,5a,10-trimethyl-2-oxo-2,3,3a,4,5,5a,6,10,10a,10b-decahydrofuro[3',2':7,8]naphtho[2,3-d][1,3]thiazol-8-yl)urea (37°C, partially purified enzyme); 0.001 mM for 2-(5,8-dimethyl-7-propoxy-1,2,3,4-tetrahydronaphthalen-2-yl)-N-1,3-thiazol-2-ylpropanamide (37°C, partially purified enzyme); 0.001 mM for 2-[7-[2-(dimethylamino)ethoxy]-5,8-dimethyl-1,2,3,4-tetrahydronaphthalen-2-yl]-N-1,3-thiazol-2-ylpropanamide (37°C, partially purified enzyme); 0.002 mM for N-(3,5a,10-trimethyl-2-oxo-2,3,3a,4,5,5a,6,10,10a,10b-decahydrofuro[3',2':7,8]naphtho[2,3-d][1,3]thiazol-8-yl)-1,3-benzodioxole-5-carboxamide (37°C, intact polymorphonuclear leukocytes); 0.003 mM for 1-benzyl-3-(3,5a,10-trimethyl-2-oxo-2,3,3a,4,5,5a,6,10,10a,10b-decahydrofuro[3',2':7,8]naphtho[2,3-d][1,3]thiazol-8-yl)urea (37°C, intact polymorphonuclear leukocytes); 0.003 mM for 2-(5,8-dimethyl-7-propoxy-1,2,3,4-tetrahydronaphthalen-2-yl)-N-thiophen-3-ylpropanamide (37°C, partially purified enzyme); 0.004 mM for 1-[3-(methylsulfanyl)phenyl]-3-(3,5a,10-trimethyl-2-oxo-2,3,3a,4,5,5a,6,10,10a,10b-decahydrofuro[3',2':7,8]naphtho[2,3-d][1,3]thiazol-8-yl)urea (37°C, intact polymorphonuclear leukocytes); 0.004 mM for 2-(2-methoxyphenyl)-N-(3,5a,10-trimethyl-2-oxo-2,3,3a,4,5,5a,6,10,10a,10b-decahydrofuro[3',2':7,8]naphtho[2,3-d][1,3]thiazol-8-yl)acetamide (37°C, intact polymorphonuclear leukocytes); 0.004 mM for N-tert-butyl-2-(7-methoxy-5,8-dimethyl-1,2,3,4-tetrahydronaphthalen-2-yl)propanamide (37°C, partially purified enzyme); 0.005 mM for 2-(7-methoxy-5,8-dimethyl-1,2,3,4-tetrahydronaphthalen-2-yl)-N-pyridin-2-ylpropanamide (37°C, intact polymorphonuclear leukocytes); 0.006 mM for 4-methoxy-N-(3,5a,10-trimethyl-2-oxo-2,3,3a,4,5,5a,6,10,10a,10b-decahydrofuro[3',2':7,8]naphtho[2,3-d][1,3]thiazol-8-yl)benzamide (37°C, intact polymorphonuclear leukocytes); 0.006 mM for 2-(5,8-dimethyl-7-propoxy-1,2,3,4-tetrahydronaphthalen-2-yl)-N-pyridin-2-ylpropanamide (37°C, partially purified enzyme); 0.007 mM for 1-(2,4-difluorophenyl)-3-(3,5a,10-trimethyl-2-oxo-2,3,3a,4,5,5a,6,10,10a,10b-decahydrofuro[3',2':7,8]naphtho[2,3-d][1,3]thiazol-8-yl)urea (37°C, intact polymorphonuclear leukocytes); 0.008 mM for 2-(5,8-dimethyl-7-propoxy-1,2,3,4-tetrahydronaphthalen-2-yl)-N-thiophen-3-ylpropanamide (37°C, intact polymorphonuclear leukocytes); 0.008 mM for 2-(7-methoxy-5,8-dimethyl-1,2,3,4-tetrahydronaphthalen-2-yl)-N-(thiophen-2-ylmethyl)propanamide (37°C, intact polymorphonuclear leukocytes); 0.008 mM for N-(3,5a,10-trimethyl-2-oxo-2,3,3a,4,5,5a,6,10,10a,10b-decahydrofuro[3',2':7,8]naphtho[2,3-d][1,3]thiazol-8-yl)cyclopentanecarboxamide (37°C, intact polymorphonuclear leukocytes); 0.01 mM for 4-methyl-N-(3,5a,10-trimethyl-2-oxo-2,3,3a,4,5,5a,6,10,10a,10b-decahydrofuro[3',2':7,8]naphtho[2,3-d][1,3]thiazol-8-yl)-1,2,3-thiadiazole-5-carboxamide (37°C, intact polymorphonuclear leukocytes)
IC50: 0.01 mM for 2-(7-methoxy-5,8-dimethyl-1,2,3,4-tetrahydronaphthalen-2-yl)-N-(thiophen-2-ylmethyl)propanamide (37°C, partially purified enzyme); 0.01 mM for N-(3,5a,10-trimethyl-2-oxo-2,3,3a,4,5,5a,6,10,10a,10b-decahydrofuro[3',2':7,8]naphtho[2,3-d][1,3]thiazol-8-yl)cyclopentanecarboxamide (37°C, partially purified enzyme); 0.01 mM for 2-[7-[2-(dimethylamino)ethoxy]-5,8-dimethyl-1,2,3,4-tetrahydronaphthalen-2-yl]-N-1,3-thiazol-2-ylpropanamide (above, 37°C, intact polymorphonuclear leukocytes); 0.01 mM for N-(furan-2-ylmethyl)-2-(7-methoxy-5,8-dimethyl-1,2,3,4-tetrahydronaphthalen-2-yl)propanamide (above, 37°C, intact polymorphonuclear leukocytes); 0.01 mM for N-cyclopentyl-2-[7-(2-methoxyethoxy)-5,8-dimethyl-1,2,3,4-tetrahydronaphthalen-2-yl]propanamide (above, 37°C, intact polymorphonuclear leukocytes); 0.01 mM for N-tert-butyl-2-(7-methoxy-5,8-dimethyl-1,2,3,4-tetrahydronaphthalen-2-yl)propanamide (above, 37°C, intact polymorphonuclear leukocytes); 0.01 mM for 1-benzyl-3-(3,5a,10-trimethyl-2-oxo-2,3,3a,4,5,5a,6,10,10a,10b-decahydrofuro[3',2':7,8]naphtho[2,3-d][1,3]thiazol-8-yl)urea (above, 37°C, partially purified enzyme); 0.01 mM for 2-(2-methoxyphenyl)-N-(3,5a,10-trimethyl-2-oxo-2,3,3a,4,5,5a,6,10,10a,10b-decahydrofuro[3',2':7,8]naphtho[2,3-d][1,3]thiazol-8-yl)acetamide (above, 37°C, partially purified enzyme); 0.01 mM for 3,4,5-trimethoxy-N-(3,5a,10-trimethyl-2-oxo-2,3,3a,4,5,5a,6,10,10a,10b-decahydrofuro[3',2':7,8]naphtho[2,3-d][1,3]thiazol-8-yl)benzamide (above, 37°C, partially purified enzyme); 0.01 mM for 4-methoxy-N-(3,5a,10-trimethyl-2-oxo-2,3,3a,4,5,5a,6,10,10a,10b-decahydrofuro[3',2':7,8]naphtho[2,3-d][1,3]thiazol-8-yl)benzamide (above, 37°C, partially purified enzyme); 0.01 mM for 4-methyl-N-(3,5a,10-trimethyl-2-oxo-2,3,3a,4,5,5a,6,10,10a,10b-decahydrofuro[3',2':7,8]naphtho[2,3-d][1,3]thiazol-8-yl)-1,2,3-thiadiazole-5-carboxamide (above, 37°C, partially purified enzyme); 0.01 mM for N-(3,5a,10-trimethyl-2-oxo-2,3,3a,4,5,5a,6,10,10a,10b-decahydrofuro[3',2':7,8]naphtho[2,3-d][1,3]thiazol-8-yl)-1,3-benzodioxole-5-carboxamide (above, 37°C, partially purified enzyme); 0.01 mM for N-cyclopentyl-2-[7-(2-methoxyethoxy)-5,8-dimethyl-1,2,3,4-tetrahydronaphthalen-2-yl]propanamide (above, 37°C, partially purified enzyme)
Source tissue: leukocyte (polymorphonuclear)
Temperature optimum: 37 °C (assay at)
Cloning: expression in Escherichia coli strain MV1190
Purification: recombinant enzyme partially from Escherichia coli strain MV1190 by ammonium sulfate fractionation and ATP affinity chromatography
Names used: 5-lipoxygenase; 5-LO

Massi, P.; Valenti, M.; Vaccani, A.; Gasperi, V.; Perletti, G.; Marras, E.; Fezza, F.; Maccarrone, M.; Parolaro, D. 5-Lipoxygenase and anandamide hydrolase (FAAH) mediate the antitumor activity of cannabidiol, a non-psychoactive cannabinoid (2008), J. Neurochem., 104, 1091-1100.
Organisms: Homo sapiens, Hordeum vulgare
Natural substrates and products: (6E,8Z,11Z,14Z)-(5S)-5-hydroperoxyeicosa-6,8,11,14-tetraenoate -> leukotriene A4 + H2O (product: is unstable and metabolized to leukotriene B4) [Homo sapiens, Hordeum vulgare]; arachidonic acid + O2 -> (6E,8Z,11Z,14Z)-(5S)-5-hydroperoxyeicosa-6,8,11,14-tetraenoate [Homo sapiens, Hordeum vulgare]
Substrates and products: (6E,8Z,11Z,14Z)-(5S)-5-hydroperoxyeicosa-6,8,11,14-tetraenoate -> leukotriene A4 + H2O [Homo sapiens, Hordeum vulgare]
Metals and ions: Ca2+ [Homo sapiens]
Activators (+): ATP [Homo sapiens]
Inhibitors (-): cannabidiol [Homo sapiens]
Source tissue: glioma cell [Homo sapiens]; tissue specific expression analysis, overview [Hordeum vulgare]; seed (ungerminated) [Hordeum vulgare]; U-87MG cell [Homo sapiens]
Temperature optimum: 37 °C (assay at) [Homo sapiens]
Purification: native enzyme to homogeneity from ungerminated seed [Hordeum vulgare]
Names used: 5-lipoxygenase [Homo sapiens, Hordeum vulgare]; 5-LOX [Homo sapiens, Hordeum vulgare]; arachidonate:oxygen oxidoreductase [Homo sapiens, Hordeum vulgare]

Vincent, C.; Fiancette, R.; Donnard, M.; Bordessoule, D.; Turlure, P.; Trimoreau, F.; Denizot, Y. 5-LOX, 12-LOX and 15-LOX in immature forms of human leukemic blasts (2008), Leuk. Res., 32, 1756-1762.
Organisms: Homo sapiens
Natural substrates and products: (6E,8Z,11Z,14Z)-(5S)-5-hydroperoxyeicosa-6,8,11,14-tetraenoate -> leukotriene A4 + H2O (product: is unstable and metabolized to leukotriene B4, has no effect on on the spontaneous and lipopolysaccharide-stimulated growth of leukemic blasts); arachidonic acid + O2 -> (6E,8Z,11Z,14Z)-(5S)-5-hydroperoxyeicosa-6,8,11,14-tetraenoate; no significant effect of LTB4, 12-hydroperoxyeicosatetraenoic acid or 15-hydroperoxyeicosatetraenoic acid on leukemic blast growth and on their apoptose rate, overview
Substrates and products: (6E,8Z,11Z,14Z)-(5S)-5-hydroperoxyeicosa-6,8,11,14-tetraenoate -> leukotriene A4 + H2O
Source tissue: acute myeloid leukemia cell (induced by a Ca2+ ionophore, from acute myeloid leukemic and acute lymphoid leukemic patients, upregulation of the enzyme, quantitative expression analysis); blood; leukocyte (from healthy individuals, quantitative expression analysis); mononuclear cell
Names used: 5-LOX